tauro-beta-muricholate(out) + 2 Na(+)(out) = tauro-beta-muricholate(in) + 2 Na(+)(in)
Rhea reaction RHEA:72179

Left side:
- tauro-beta-muricholate [tauro-β-muricholate] (outside): CHEBI:133064; formula C26H44NO7S, charge -1; SMILES C[C@H](CCC(=O)NCCS(=O)(=O)[O-])[C@H]1CC[C@H]2[C@@H]3[C@@H](O)[C@@H](O)[C@@H]4C[C@H](O)CC[C@]4(C)[C@H]3CC[C@]12C
- 2 x Na(+) [sodium(1+)] (outside): CHEBI:29101; formula Na, charge 1; SMILES [Na+]
Right side:
- tauro-beta-muricholate [tauro-β-muricholate] (inside): CHEBI:133064; formula C26H44NO7S, charge -1; SMILES C[C@H](CCC(=O)NCCS(=O)(=O)[O-])[C@H]1CC[C@H]2[C@@H]3[C@@H](O)[C@@H](O)[C@@H]4C[C@H](O)CC[C@]4(C)[C@H]3CC[C@]12C
- 2 x Na(+) [sodium(1+)] (inside): CHEBI:29101; formula Na, charge 1; SMILES [Na+]
Reaction SMILES (left to right): [H][C@@]12CC[C@]([H])([C@H](C)CCC(=O)NCCS(=O)(=O)[O-])[C@@]1(C)CC[C@]1([H])[C@@]3(C)CC[C@@H](O)C[C@@]3([H])[C@H](O)[C@H](O)[C@@]21[H].[Na+].[Na+]>>[H][C@@]12CC[C@]([H])([C@H](C)CCC(=O)NCCS(=O)(=O)[O-])[C@@]1(C)CC[C@]1([H])[C@@]3(C)CC[C@@H](O)C[C@@]3([H])[C@H](O)[C@H](O)[C@@]21[H].[Na+].[Na+]
Status: approved, transport across a membrane, chemically balanced.

Enzymes curated in Swiss-Prot (8 proteins, 5 organisms):
- Oryctolagus cuniculus (Rabbit): SLC10A2, Ileal sodium/bile acid cotransporter (Q28727; experimental; PMID:10484607)
- Cricetulus griseus (Chinese hamster) (Cricetulus barabensis griseus): SLC10A2, Ileal sodium/bile acid cotransporter (Q60414; by similarity)
- Homo sapiens (Human): SLC10A2, Ileal sodium/bile acid cotransporter (Q12908; by similarity); SLC10A1, Hepatic sodium/bile acid cotransporter (Q14973; by similarity)
- Mus musculus (Mouse): Slc10a1, Hepatic sodium/bile acid cotransporter (O08705; by similarity); Slc10a2, Ileal sodium/bile acid cotransporter (P70172; by similarity)
- Rattus norvegicus (Rat): Slc10a1, Hepatic sodium/bile acid cotransporter (P26435; by similarity); Slc10a2, Ileal sodium/bile acid cotransporter (Q62633; by similarity)

Literature: PMID:10484607
